Pathway: glycerol degradation via glycerol kinase pathway
Organism: Leptothrix cholodnii (strain ATCC 51168 / LMG 8142 / SP-6) (Leptothrix discophora (strain SP-6))

Class: Polyol metabolism

Sub-pathway: sn-glycerol 3-phosphate from glycerol
Step 1 of 1: Glycerol kinase, gene glpK (Lcho_3223), UniProt B1Y1L9, EC 2.7.1.30
  glycerol + ATP = sn-glycerol 3-phosphate + ADP + H(+) [RHEA:21644]
  Regulation: Inhibited by fructose 1,6-bisphosphate (FBP).
  Function: Key enzyme in the regulation of glycerol uptake and metabolism. Catalyzes the phosphorylation of glycerol to yield sn-glycerol 3-phosphate.
  Evidence for the pathway: by sequence model
